TpTp
Homo sapiens, Comparative Toxicogenomics Database, MeSH C024661

Effects on cell and tissue processes:
- TpTp results in decreased cell cycle, in Melanocytes, Tumor Cells, Cultured (PMID 9740243)
- TpTp results in decreased cell population proliferation, in Melanocytes, Tumor Cells, Cultured (PMID 9740243)
